EC 3.4.24.63: meprin B (BRENDA) (part 5 of 5)
Reaction: Hydrolysis of proteins, including azocasein, and peptides. Hydrolysis of -His5-/-Leu-, -Leu6-/-Cys-, -Ala14-/-Leu- and -Cys19-/-Gly- bonds in insulin B chain

Protein in Danio rerio: F1QRQ5, mep1a.1 (Q5RHM1), Q5RKM1 (F1QRQ5: meprin alpha2 subunit; mep1a.1 (Q5RHM1): meprin alpha1 subunit; Q5RKM1: meprin alpha1 subunit) [Schuette 2007]; studied in [Broder 2013a]
Substrates and products in Danio rerio: residues of the alpha1 subunit involved in the active site are Asp61 and Arg150, catalytic domain structure, overview [Schuette 2007]; residues of the alpha2 subunit involved in the active site are Glu80 and Lys122, catalytic domain structure, overview [Schuette 2007]; the residue of the beta subunit involved in the active site is Lys123, catalytic domain structure, overview [Schuette 2007]
Metals and ions in Danio rerio: Zn2+ (a zinc metalloprotease with the zinc-binding motif HExxHxxGxxHE(or M)) [Schuette 2007]; Zn2+ (a metalloprotease) [Broder 2013a]
Function in Danio rerio: evolution (meprin metalloproteases belong to the astacin family of zinc endopeptidases and the metzincin superfamily) [Broder 2013a]; malfunction (the knockdown of meprin expression in zebrafish embryos reveals an important contribution of meprin alpha in angiogenesis with reduced blood vessel formation in the morpholino-injected animals) [Broder 2013a]
Source tissue in Danio rerio: brain [Schuette 2007]; epidermis [Schuette 2007]; epithelium [Schuette 2007]; intestine [Schuette 2007]; kidney [Schuette 2007]; leukocyte (intestinal) [Schuette 2007]; liver [Schuette 2007]; lung [Schuette 2007]; pancreas [Schuette 2007]; broad expression pattern for meprins [Broder 2013a]
Post-translational modification in Danio rerio: glycoprotein [Schuette 2007]; proteolytic modification (activation of the inactive zymogen by proteases) [Broder 2013a]
Subunits in Danio rerio: x * 73000, SDS-PAGE [Schuette 2007]; all three meprin subunits identified in zebrafish contain the typical astacin domain, the Met-turn SxMHY, and the four cysteine residues that form two disulfide bonds [Schuette 2007]
Molecular weight in Danio rerio: 73000 Da (x * 73000, SDS-PAGE) [Schuette 2007]
Cloning in Danio rerio: 4 genes encoding alpha and beta subunits of the enzyme are located on chromosome 20, DNA and amino acid sequence determination and anaylsis, phylogenetic tree, sequence comparisons, overview [Schuette 2007]
Names used in Danio rerio: the enzyme is a member of the astacin family of metalloproteases [Schuette 2007]; meprin beta [Broder 2013a]

Protein in Mus musculus C57BL/6: Mep1b (Q61847) [Martin 2016, Schoenherr 2016]
Natural substrates and products in Mus musculus C57BL/6: osteosarcoma-9 + H2O -> ? (OS-9, specific degradation by meprin beta) [Martin 2016]; amyloid precursor protein + H2O -> ? (metalloprotease meprin beta cleaves amyloid precursor protein (APP) predominantly generating N-terminally truncated Abeta2-x variants) [Schoenherr 2016]; meprin beta is unable to generate N-terminally truncated Abeta peptides from Swedish mutant APP (APPswe) [Schoenherr 2016]
Substrates and products in Mus musculus C57BL/6: osteosarcoma-9 + H2O -> ? (OS-9, purified recombinant human osteosarcoma-9 protein, specific degradation by meprin beta) [Martin 2016]; APP A673T mutant is less prone to cleavage by meprin beta. But, in contrast to BACE-1, meprin beta exhibits the same increased affinity for APPwt peptides and those carrying the Swedish mutation (K670N/M671L) in vitro. The amino acid composition around the beta-site in APP affects meprin beta cleavage preference [Schoenherr 2016]

Protein in Mus musculus C57/BL6N: Mep1b (Q61847) [Wichert 2019]
Natural substrates and products in Mus musculus C57/BL6N: ADAM10 + H2O -> ? (i.e. a disintegrin and metalloproteinase 10) [Wichert 2019]; ADAM17 + H2O -> ? (i.e. a disintegrin and metalloproteinase 17) [Wichert 2019]; ADAM9 + H2O -> ? (i.e. a disintegrin and metalloproteinase 9) [Wichert 2019]
Substrates and products in Mus musculus C57/BL6N: specific N-terminal processing of ADAM9, 10, and 17 by meprin beta [Wichert 2019]

Protein in Mus musculus C57BL: studied in [Gorbea 1993]
Substrates and products in Mus musculus C57BL: azocasein + H2O -> ? (poor substrate) [Gorbea 1993]; azocasein + H2O -> ? (mouse enzyme: poor substrate unless activated by trypsin treatment (i.e. latent azocaseinase activity)) [Gorbea 1993]

Protein in Mus musculus C57BL/6N: Mep1b (Q61847) [Herzog 2015]
Natural substrates and products in Mus musculus C57BL/6N: nidogen-1 + H2O -> ? [Herzog 2015]

Protein in Mus musculus BALB/c: Mep1b (Q61847) [Hirano 2012]

References:
[Gorbea 1993] Gorbea, C.M.; Marchand, P.; Jiang, W.; Copeland, N.G.; Gilbert, D.J.; Jenkins, N.A.; Bond, J.S. Cloning, expression, and chromosomal localization of the mouse meprin beta subunit (1993), J. Biol. Chem., 268, 21035-21043.
[Schuette 2007] Schuette, A.; Lottaz, D.; Sterchi, E.E.; Stoecker, W.; Becker-Pauly, C. Two alpha subunits and one beta subunit of meprin zinc-endopeptidases are differentially expressed in the zebrafish Danio rerio (2007), Biol. Chem., 388, 523-531.
[Broder 2013a] Broder, C.; Becker-Pauly, C. The metalloproteases meprin alpha and meprin beta: Unique enzymes in inflammation, neurodegeneration, cancer and fibrosis (2013), Biochem. J., 450, 253-264.
[Hirano 2012] Hirano, M.; Ma, B.; Kawasaki, N.; Oka, S.; Kawasaki, T. Role of interaction of mannan-binding protein with meprins at the initial step of complement activation in ischemia/reperfusion injury to mouse kidney (2012), Glycobiology, 22, 84-95.
[Herzog 2015] Herzog, C.; Marisiddaiah, R.; Haun, R.; Kaushal, G. Basement membrane protein nidogen-1 is a target of meprin beta in cisplatin nephrotoxicity (2015), Toxicol. Lett., 236, 110-116.
[Wichert 2019] Wichert, R.; Scharfenberg, F.; Colmorgen, C.; Koudelka, T.; Schwarz, J.; Wetzel, S.; Potempa, B.; Potempa, J.; Bartsch, J.W.; Sagi, I.; Tholey, A.; Saftig, P.; Rose-John, S.; Becker-Pauly, C. Meprin beta induces activities of A disintegrin and metalloproteinases 9, 10, and 17 by specific prodomain cleavage (2019), FASEB J., 33, 11925-11940 .
[Martin 2016] Martin, B.L.; Conley, S.M.; Harris, R.S.; Stanley, C.D.; Niyitegeka, J.M.; Ongeri, E.M. Hypoxia associated proteolytic processing of OS-9 by the metalloproteinase meprin beta (2016), Int. J. Nephrol., 2016, 2851803 .
[Schoenherr 2016] Schoenherr, C.; Bien, J.; Isbert, S.; Wichert, R.; Prox, J.; Altmeppen, H.; Kumar, S.; Walter, J.; Lichtenthaler, S.F.; Weggen, S.; Glatzel, M.; Becker-Pauly, C.; Pietrzik, C.U. Generation of aggregation prone N-terminally truncated amyloid beta peptides by meprin beta depends on the sequence specificity at the cleavage site (2016), Mol. Neurodegener., 11, 19 .